flgM regulon
Escherichia coli str. K-12 substr. MG1655, Abasy Atlas

Regulator gene: b1071, anti-sigma factor for FliA (sigma(28))

Repressed targets (1):
- fliA (b1922), RNA polymerase, sigma 28 (sigma F) factor: weak evidence
